Text mining of the figure suggests these Homo sapiens genes: DDX20, GEMIN4, GEMIN2, GEMIN8, GEMIN6, GEMIN7, GEMIN5, MDM2, OLIG2

Caption: Dual inhibition mechanism of the p53 pathway by Olig2. Olig2 suppresses the transcriptional activity of p53, thereby inhibiting the expressions of p53 target genes. Furthermore, by stabilizing the Ddx20 and SMN complex, Olig2 facilitates the correct splicing of Mdm2, which in turn promotes the degradation of p53. Thus, the Olig2 transcription factor suppresses p53 through two pathways: transcription regulation and RNA metabolism regulation via Ddx20. This dual pathway of inhibition contributes to the proliferation of neural stem/progenitor cells (NSPCs) and oligodendrocyte progenitor cells (OPCs)
Paper: Diverse functions of DEAD‐box proteins in oligodendrocyte development, differentiation, and homeostasis. Norihisa Bizen, et al. J Neurochem. 2024 Oct 07;169(1). PMC11658190, F4
Pathway figure: Dual inhibition mechanism of the p53 pathway by Olig2
